PGD1 (SGD:S000002993)
Organism: Saccharomyces cerevisiae S288C
Type: Gene Ontology causal activity model

Annotated activities:
- PGD1 has RNA polymerase II core promoter sequence-specific DNA binding; input SSA4; part of cellular response to heat [direct assay: PMID 23447536]
- PGD1 has RNA polymerase II core promoter sequence-specific DNA binding; input HSP82; part of cellular response to heat [direct assay: PMID 23447536]
- PGD1 has RNA polymerase II core promoter sequence-specific DNA binding; input HSP104; part of cellular response to heat [direct assay: PMID 23447536]
- PGD1 has RNA polymerase II core promoter sequence-specific DNA binding; input ZPR1; part of cellular response to heat [direct assay: PMID 23447536]
- PGD1 has RNA polymerase II-specific DNA-binding transcription factor binding [direct assay: PMID 11073972]
- PGD1 has RNA polymerase II-specific DNA-binding transcription factor binding; input CYC8 [physical interaction: PMID 10722672]
- PGD1 has RNA polymerase II-specific DNA-binding transcription factor binding; input TUP1 [physical interaction: PMID 10722672]
- PGD1 acts in negative regulation of transcription by RNA polymerase II [mutant phenotype: PMID 10722672]
- PGD1 acts in positive regulation of transcription by RNA polymerase II [mutant phenotype: PMID 12558798]
- PGD1 acts in RNA polymerase II preinitiation complex assembly [mutant phenotype: PMID 12482986]
- PGD1 has transcription coactivator activity [mutant phenotype: PMID 15254252]
Other statements:
- PGD1 (part of core mediator complex) [direct assay: PMID 9891034]